Class: G protein-coupled receptor

Ligands:
- Endogenous: adenosine (agonist, non-selective; pKi 5.3; rat; PMID 14662005)
- Endogenous: adenosine (agonist, non-selective; pKi 4.8; human; PMID 15822182, 7746802, 14662005)
- Approved drug: regadenoson (agonist, selective; pKi 5.0; human; PMID 16518376)
- Approved drug: caffeine (antagonist, non-selective; pKi 4.5; rat; PMID 8135856)
- Approved drug: caffeine (antagonist, non-selective; pKi 4.9; mouse; PMID 8135856)
- Approved drug: caffeine (antagonist, non-selective; pKi 4.5-5.0; human; PMID 19569717, 12014951, 18404493)
- Approved drug: istradefylline (antagonist, selective; pKi 5.0; human; PMID 21303899)
- Approved drug: pentoxifylline (antagonist; pKi 5.3; human; PMID 12014951)
- Approved drug: theophylline (antagonist, non-selective; pKi 5.2; mouse; PMID 19141710)
- Approved drug: theophylline (antagonist; pKi 4.1-5.0; human; PMID 16219300, 11705449, 12014951, 18404493)
- (R)-PIA (agonist, selective; pKi 4.7; mouse; PMID 8135856)
- (R)-PIA (agonist, full agonist; pKi 3.8-5.5; human; PMID 16219300, 10496952, 11266650, 11093773, 6253037)
- (S)-PIA (agonist, full agonist; pKi 4.2-5.2; human; PMID 16219300, 10496952)
- 2-chloroadenosine (agonist, full agonist; pKi 4.6-5.0; human; PMID 10496952, 11093773, 6253037)
- 2-hexynyl-NECA (agonist, full agonist; pKi 6.6; human; PMID 16219300)
- AB-NECA (agonist, full agonist; pKi 4.7; human; PMID 10496952)
- BAY 60-6583 (agonist, selective; pKi 8.0-8.5; human; PMID 17353435)
- BAY 60-6583 (agonist, selective; pKi 6.5; mouse; PMID 17632123)
- CCPA (agonist, full agonist, selective; pKi 4.4-4.7; human; PMID 10496952, 16518376)
- CGS 21680 (agonist, selective; pKi 5.0; rat)
- CGS 21680 (agonist, full agonist, selective; pKi 3.4-5.0; human; PMID 10496952, 11093773, 16518376)
- Cl-IB-MECA (agonist, selective; pKi 5.0; human)
- Cl-IB-MECA (agonist, selective; pKi 5.0; mouse)
- GS9667 (agonist, selective; pKi 4.3; human; PMID 19012505)
- HEMADO (agonist, selective; pKi 4.5; human; PMID 12109910, 17126322)
- MRS3558 (agonist, selective; pKi 5.0; human; PMID 16518376)
- N(6)-cyclohexyladenosine (agonist, selective; pKi 3.8; human; PMID 6253037)
- NECA (agonist, non-selective; pKi 5.7; mouse)
- NECA (agonist, full agonist; pKi 5.7-6.9; human; PMID 16219300, 15267242, 10496952, 11266650, 11093773, 15194002, 14662005)
- TCPA (agonist, selective; pKi 5.0; human; PMID 9384502)
- binodenoson (agonist, selective; pKi 3.4; human; PMID 16518376)
- cyclopentyladenosine (agonist, full agonist; pKi 4.5-4.7; human; PMID 10496952, 16518376)
- piclidenoson (agonist, full agonist, selective; pKi 4.3-4.9; human; PMID 10496952, 16518376)
- 3-isobutyl-8-pyrrolidinoxanthine (antagonist; pKi 6.3; human; PMID 11705449)
- AS100 (antagonist; pKi 8.2; human; PMID 16219300)
- AS101 (antagonist; pKi 8.4; human; PMID 16219300)
- AS16 (antagonist; pKi 7.7; human; PMID 16219300)
- AS70 (antagonist; pKi 8.1; human; PMID 16219300)
- AS74 (antagonist; pKi 7.6; human; PMID 16219300)
- AS94 (antagonist; pKi 7.8; human; PMID 16219300)
- AS95 (antagonist; pKi 7.7; human; PMID 16219300)
- AS96 (antagonist; pKi 8.0; human; PMID 16219300)
- AS99 (antagonist; pKi 8.4; human; PMID 16219300)
- ATL802 (antagonist, selective; pKi 8.1; mouse; PMID 10737749)
- ATL802 (antagonist, selective; pKi 8.6; human; PMID 10737749)
- BAY-545 (antagonist; pIC50 6.6; rat; PMID 30576906)
- BAY-545 (antagonist; pIC50 6.4; mouse; PMID 30576906)
- BAY-545 (antagonist; pKi 7.0; human; PMID 30576906)
- BW-A1433 (antagonist; pKi 7.3; human; PMID 10496952)
- CGS 15943 (antagonist, family selective; pA2 7.8; human; PMID 8937736)
- CGS 15943 (antagonist, non-selective; pKi 8.0; mouse; PMID 19141710)
- CGS 15943 (antagonist; pKi 6.0-8.1; human; PMID 9459566, 9933143, 11266650, 15194002, 10624567, 19141710)
- CPX (antagonist; pKi 7.3; human; PMID 10496952, 11266650)
- CSC (antagonist, selective; pKi 5.1; rat)
- CVT-6883 (antagonist, selective; pKi 7.7; human; PMID 18321039)
- DAX (antagonist; pKi 6.4; human; PMID 11266650)
- DEPX (antagonist; pKi 7.9; human; PMID 10496952)
- DPCPX (antagonist; pKi 6.9-7.3; human; PMID 16020631, 15194002, 16902942, 12014951)
- DPCPX (antagonist, selective; pKi 6.7-6.7; rat; PMID 12014951, 12954362)
- DPCPX (antagonist, non-selective; pKi 7.1; mouse; PMID 19141710)
- FK-453 (antagonist, selective; pKi 6.0; human; PMID 16518376)
- I-ABOPX (antagonist; pKi 7.4; human; PMID 10496952)
- ISAM-140 (antagonist; pKi 8.5; human; PMID 26824742)
- KF26777 (antagonist, selective; pKi 6.2; human; PMID 12063073)
- LAS38096 (antagonist, selective; pKi 7.8; human; PMID 17469811, 20137946)
- LUF5981 (antagonist, selective; pKi 6.5; human; PMID 14663020)
- MRE 2029F20 (antagonist; pKi 8.3-8.5; human; PMID 16219300, 14998332)
- MRE 3008F20 (antagonist; pKi 5.7-5.8; human; PMID 16219300, 10779381, 16518376)
- MRS1191 (antagonist, selective; pKi 5.0; human)
- MRS1220 (antagonist; pKi 6.5; human; PMID 15194002)
- MRS1523 (antagonist, selective; pKi 5.0; human)
- MRS1523 (antagonist, selective; pKi 5.0; mouse)
- MRS1706 (antagonist; pKi 8.9; unknown; PMID 10737749)
- MRS1754 (antagonist, non-selective; pKi 8.5; mouse; PMID 19141710)
- MRS1754 (antagonist, selective; pKi 7.8-7.9; rat; PMID 10737749, 12954362)
- MRS1754 (antagonist, selective; pKi 8.8; human; PMID 11266650, 10737749)
- MSX-2 (antagonist, selective; pKi 5.0-5.5; human; PMID 10669571, 15696333)
- OSIP339391 (antagonist; pKi 9.3; human; PMID 15194002)
- PSB-0788 (antagonist, selective; pKi 9.4; human; PMID 19569717)
- PSB-10 (antagonist, selective; pKi 5.7; mouse; PMID 12139454)
- PSB-11 (antagonist, selective; pKi 5.7; mouse; PMID 12139454)
- PSB-12105 (antagonist, selective; pKi 8.7; human; PMID 33313997)
- PSB1115 (antagonist, selective; pKi 7.3; human; PMID 11906291)
- PSB36 (antagonist, selective; pKi 6.7; human; PMID 16458010)
- PSB603 (antagonist, selective; pKd 9.4; human; PMID 19569717)
- PSB603 (antagonist, selective; pKd 9.4; mouse; PMID 19569717)
- PSB603 (antagonist, selective; pKi 9.3; human; PMID 19569717)
- SCH 58261 (antagonist; pKi 6.0-6.5; human; PMID 11093773, 16518376)
- SCH442416 (antagonist, selective; pKi 5.0; human; PMID 16518376)
- ST-1535 (antagonist, selective; pKi 6.5; human; PMID 16250647)
- XCC (antagonist; pKi 7.3; human; PMID 11266650)
- ZM-241385 (antagonist; pKi 6.8-8.2; human; PMID 10496952, 11266650, 11093773, 15194002)
- [125I]ABOPX (antagonist; pKd 7.4; human; PMID 10496952)
- [3H]DPCPX (antagonist; pKd 7.4; human; PMID 15194002)
- [3H]MRS1754 (antagonist; pKd 9.8; human; PMID 11266650)
- [3H]OSIP339391 (antagonist; pKd 9.8; human; PMID 15194002)
- [3H]PSB603 (antagonist; pKd 9.4; human; PMID 19569717)
- [3H]PSB603 (antagonist; pKd 9.5; mouse; PMID 19569717)
- [3H]ZM 241385 (antagonist; pKd 6.5-7.9; human; PMID 11705449, 15194002, 10624567)
- alloxazine (antagonist; pKi 5.7-6.3; human; PMID 11266650, 10624567)
- derenofylline (antagonist, selective; pKi 5.4; human; PMID 17558436)
- derenofylline (antagonist, selective; pKi 6.3; rat; PMID 17558436)
- imaradenant (antagonist; pKi 7.2; human; PMID 32727810)
- preladenant (antagonist, selective; pKi 6.0; human; PMID 18221214)
- rolofylline (antagonist, selective; pKi 6.5; human; PMID 17125264)
- tonapofylline (antagonist, selective; pKi 7.0; human; PMID 17125264)
- vipadenant (antagonist, selective; pKi 7.2; human; PMID 19072055)
- xanthine amine congener (antagonist, family selective; pA2 7.9; human; PMID 8937736)
- xanthine amine congener (antagonist; pKi 6.9-8.8; human; PMID 9459566, 10496952, 11266650, 11093773, 15194002, 10624567)

Target: A2B receptor
Family: Adenosine receptors
Genes: human ADORA2B; mouse Adora2b; rat Adora2b